SIRT5: pathway-derived functional interactions
Reactome functional interaction network. Organism: Homo sapiens.

- SIRT5 acts on [catalysis] CYCS.